Organism: Homo sapiens
Source: TRRUST v2
Content: regulatory links found by sentence-based text mining and checked by hand

Repressed targets (1):
- MAOB (monoamine oxidase B): PMID 20980443

Transcription factor: CDCA7L (cell division cycle associated 7 like)
